zinc mesoporphyrin
Gallus gallus, Comparative Toxicogenomics Database, MeSH C058069

Interactions in context:
- zinc mesoporphyrin promotes the reaction [Heme results in increased expression of HMOX1 mRNA] (PMID 10933875)
